Organism: Homo sapiens
Location: Membrane; Multi-pass membrane protein (Potential)
General function: Involved in transporter activity
Specific function: Involved in sodium-dependent transport of D-mannose, D-glucose and D-fructose.
Domains: SSF (PF00474)

## Associated metabolites
Sodium

## Gene Ontology
Biological process: sodium ion transport; transmembrane transport
Cellular component: plasma membrane; integral to membrane
Component: cell part; membrane
Function: transporter activity
Molecular function: transporter activity
Process: establishment of localization; transmembrane transport; transport

## References
PMID 15489334, PMID 16710414, PMID 15607332

Protein: Sodium/glucose cotransporter 4 (gene SLC5A9, UniProt Q2M3M2, HMDBP05493, locus 1p33); also called Na(+)/glucose cotransporter 4, Solute carrier family 5 member 9, hSGLT4